TCP1 Modulates Brassinosteroid Biosynthesis by Regulating the Expression of the Key Biosynthetic Gene DWARF4 in Arabidopsis thaliana
TCP1 Modulates Brassinosteroid Biosynthesis by Regulating the Expression of the Key Biosynthetic Gene DWARF4 in Arabidopsis thaliana. Zhongxin Guo, et al. Plant Cell. 2010 Apr;22(4):1161-1173. PMC2879762, F5

BR Profile Analyses of Four-Week-Old Soil-Grown WS2, tcp1-1D, and TCP1-SRDX Plants.Levels (ng/g fresh weight) for each of the indicated molecules in the BR synthesis pathway were determined in WS, tcp1-1D, and TCP1-SRDX plants (top, middle, and bottom numbers, respectively). The numbers shown are the averages from three independent replicas. The ± represents sd. nd, not detected (below detection limit).
